EC 1.1.3.10: pyranose oxidase (BRENDA) (part 5 of 10)
Reaction: D-glucose + O2 = 2-dehydro-D-glucose + H2O2

KM (continued):
- 2.76 mM for D-galactose (T169G/E542K/V546C, mutant, 50°C, substrate D-galactose (O2 saturated), pH 6.5, standard 2,2'-azinobis(3-ethylbenzthiazolinesulfonic acid) assay); Trametes ochracea [Spadiut 2009a]
- 2.86 mM for D-glucose (pH 6.5, 30°C, recombinant enzyme); Aspergillus oryzae [Pisanelli 2012]
- 2.9 mM for L-sorbose (pH 7.3, 22°C, mutant enzyme K312E with a C-terminal His6-tag); Phlebiopsis gigantea [Bastian 2005]
- 2.94 mM for D-galactose (substrate D-galactose (constant O2 concentration), activity determined spectrophotometrically at 420 nm by measuring formation of H2O2 with a horse-radish peroxidase-coupled assay using 2,2'-azinobis(3-ethylbenzthiazolinesulfonic acid) as the chromogen, 30°C, pH 6.5); Phanerodontia chrysosporium [Pisanelli 2009]
- 20 mM for D-xylose; Phanerodontia chrysosporium [Volc 1988, Eriksson 1986]
- 20.9 mM for D-xylose (substrate D-xylose (constant O2 concentration), activity determined spectrophotometrically at 420 nm by measuring formation of H2O2 with a horse-radish peroxidase-coupled assay using 2,2'-azinobis(3-ethylbenzthiazolinesulfonic acid) as the chromogen, 30°C, pH 6.5); Phanerodontia chrysosporium [Pisanelli 2009]
- 200 mM for D-galactose (V546G, mutant, substrate D-galactose, 2,2'-azinobis(3-ethylbenzthiazoline-6-sulfonic acid)-peroxidase assay); Trametes ochracea [Salaheddin 2009]
- 22.1 mM for D-allose (pH 7.3, 22°C, mutant enzyme E540K with a C-terminal His6-tag); Phlebiopsis gigantea [Bastian 2005]
- 22.2 mM for D-xylose; Phlebiopsis gigantea [Schaefer 1996]
- 22.3 mM for D-allose (pH 7.3, 22°C, mutant enzyme E540K); Phlebiopsis gigantea [Bastian 2005]
- 23.5 mM for L-sorbose (substrate L-sorbose (constant O2 concentration), activity determined spectrophotometrically at 420 nm by measuring formation of H2O2 with a horse-radish peroxidase-coupled assay using 2,2'-azinobis(3-ethylbenzthiazolinesulfonic acid) as the chromogen, 30°C, pH 6.5); Phanerodontia chrysosporium [Pisanelli 2009]
- 24.6 mM for D-galactose (V546C/E542K mutant, substrate D-galactose (constant O2 concentration), activity determined spectrophotometrically at 420 nm by measuring formation of H2O2 with a horse-radish peroxidase-coupled assay using 2,2'-azinobis(3-ethylbenzthiazolinesulfonic acid) as the chromogen, 30°C, pH 6.5); Trametes ochracea [Spadiut 2009c]
- 240 mM for D-glucose (at pH 4.5); Phanerodontia chrysosporium [Artolozaga 1997]
- 240 mM for D-melibiose (mutant enzyme F454N, using O2 as cosubstrate, in 50 mM KH2PO4 buffer (pH 6.5), at 30°C); Trametes ochracea [Spadiut 2010a]
- 25 mM for D-xylose (oxygen concentration 1.07 mM); Phanerodontia chrysosporium [Artolozaga 1997]
- 25 mM for D-xylose (pH 7.3, 22°C, recombinant wild-type enzyme); Phlebiopsis gigantea [Bastian 2005]
- 25.9 mM for D-xylose (at pH 6.5 and 25°C); Irpex lacteus [Ai 2014]
- 2558 mM for D-fructose (pH 6.5, 30°C, recombinant enzyme); Aspergillus nidulans [Pisanelli 2012]
- 256 mM for methyl-beta-D-glucoside (pH 7.3, 22°C, mutant enzyme E540K); Phlebiopsis gigantea [Bastian 2005]
- 257 mM for maltose (oxygen concentration 1.07 mM); Phanerodontia chrysosporium [Artolozaga 1997]
- 26 mM for D-galactose (mutant enzyme F454N, using O2 as cosubstrate, in 50 mM KH2PO4 buffer (pH 6.5), at 30°C); Trametes ochracea [Spadiut 2010a]
- 26.4 mM for L-sorbose (pH 7.0, 37°C); Tricholoma matsutake [Takakura 2003]
- 260 mM for D-melibiose (mutant enzyme Y456W, using O2 as cosubstrate, in 50 mM KH2PO4 buffer (pH 6.5), at 30°C); Trametes ochracea [Spadiut 2010a]
- 261 mM for methyl-beta-D-glucoside (pH 7.3, 22°C, mutant enzyme E540K with a C-terminal His6-tag); Phlebiopsis gigantea [Bastian 2005]
- 28 mM for D-glucose (Q448N, mutant, substrate D-glucose, 2,2'-azinobis(3-ethylbenzthiazoline-6-sulfonic acid)-peroxidase assay); Trametes ochracea [Salaheddin 2009]
- 289 mM for methyl-beta-D-glucoside (pH 7.3, 22°C, wild-type enzyme); Phlebiopsis gigantea [Bastian 2005]
- 29 mM for D-galactose (mutant enzyme Y456W, using O2 as cosubstrate, in 50 mM KH2PO4 buffer (pH 6.5), at 30°C); Trametes ochracea [Spadiut 2010a]
- 29 mM for D-xylose; Phlebiopsis gigantea [Bannwarth 2006]
- 29.4 mM for D-galactose (V546G/T169G, mutant, substrate D-galactose, 2,2'-azinobis(3-ethylbenzthiazoline-6-sulfonic acid)-peroxidase assay); Trametes ochracea [Salaheddin 2009]
- 29.4 mM for D-xylose; Phlebiopsis gigantea [Danneel 1993]
- 29.4 mM for D-xylose (pH 7.3, 22°C, wild-type enzyme); Phlebiopsis gigantea [Bastian 2005]
- 290 mM for cellobiose (at pH 6.5 and 25°C); Irpex lacteus [Ai 2014]
- 295 mM for D-mannose (pH 7.0, 37°C); Tricholoma matsutake [Takakura 2003]
- 3.06 mM for D-glucose (V546C, mutant, substrate D-glucose, 2,2'-azinobis(3-ethylbenzthiazoline-6-sulfonic acid)-peroxidase assay); Trametes ochracea [Salaheddin 2009]
- 3.06 mM for D-glucose (mutant enzyme V546C, in 50 mM phosphate buffer (pH 6.5) at 60°C); Trametes ochracea [Spadiut 2010b]
- 3.06 mM for D-glucose (mutant enzyme V546C, pH and temperature not specified in the publication); Trametes ochracea [Tan 2014]
- 3.1 mM for D-galactose (mutant enzyme T169G, in 50 mM sodium phosphate (pH 7.0), at 25°C); Trametes ochracea [Pitsawong 2010]
- 3.1 mM for D-glucose (pH and temperature not specified in the publication); Trametes ochracea [Decamps 2012]
- 3.2 mM for D-glucose (O2 concentration constant, pH 7.0, calculated with kinetic equation); Trametes ochracea [Prongjit 2009]
- 3.43 mM for ferricyanide (substrate ferricyanide (constant D-glucose concentration, 20 mM), activity determined spectrophotometrically at 420 nm by measuring formation of H2O2 with a horse-radish peroxidase-coupled assay using 2,2'-azinobis(3-ethylbenzthiazolinesulfonic acid) as the chromogen, 30°C, pH 6.5); Phanerodontia chrysosporium [Pisanelli 2009]
- 3.56 mM for D-galactose (T169N, mutant, substrate D-galactose, 2,2'-azinobis(3-ethylbenzthiazoline-6-sulfonic acid)-peroxidase assay); Trametes ochracea [Salaheddin 2009]
- 3.7 mM for D-galactose (pH 7.0, 25°C, reductive half-reaction, wild-type enzyme); Trametes ochracea [Wongnate 2013]
- 3.7 mM for O2 (mutant enzyme T169G, using D-galactose as cosubstrate,in 50 mM sodium phosphate (pH 7.0), at 25°C); Trametes ochracea [Pitsawong 2010]
- 3.84 mM for D-galactose (at 30°C, pH 6.5); Lyophyllum shimeji [Salaheddin 2010]
- 3.87 mM for D-galactose (E542K mutant, substrate D-galactose (O2 concentration constant), standard chromogenic ABTS assay (azino-bis-(3-ethylbenzthiazolin-6-sulfonic acid), horse-radish peroxidase, measuring absorbtion at 420 nm), pH 6.5, 30°C); Trametes ochracea [Spadiut 2009b]
- 3.87 mM for D-galactose (mutant enzyme E542K, in 50 mM phosphate buffer (pH 6.5) at 60°C); Trametes ochracea [Spadiut 2010b]
- 3.9 mM for 5-thioglucose; Trametes ochracea [Leitner 2001]
- 30 mM for D-glucose (Q448S, mutant, substrate D-glucose, 2,2'-azinobis(3-ethylbenzthiazoline-6-sulfonic acid)-peroxidase assay); Trametes ochracea [Salaheddin 2009]
- 30 mM for D-glucose (mutant enzyme T169A, in 50 mM sodium phosphate (pH 7.0), at 4°C); Trametes ochracea [Pitsawong 2010]
- 30 mM for D-xylose; Trametes ochracea, Phlebiopsis gigantea [Leitner 2001, Bannwarth 2006]
- 32.6 mM for L-sorbose (pH 6.5, 30°C, recombinant enzyme); Aspergillus nidulans [Pisanelli 2012]
- 329 mM for D-maltose (pH 7.0, 37°C); Tricholoma matsutake [Takakura 2003]
- 34 mM for D-galactose (mutant enzyme H450Q, using O2 as cosubstrate, in 50 mM KH2PO4 buffer (pH 6.5), at 30°C); Trametes ochracea [Spadiut 2010a]
- 350 mM for D-melibiose (mutant enzyme F454A/Y456A, using O2 as cosubstrate, in 50 mM KH2PO4 buffer (pH 6.5), at 30°C); Trametes ochracea [Spadiut 2010a]
- 36 mM for D-allose; Trametes ochracea, Phlebiopsis gigantea [Leitner 2001, Bannwarth 2006]
- 370 mM for D-mannose (at pH 6.5 and 25°C); Irpex lacteus [Ai 2014]
- 38 mM for D-gluconolactone; Trametes ochracea [Leitner 2001]
- 38 mM for L-sorbose; Trametes ochracea, Phlebiopsis gigantea [Leitner 2001, Bannwarth 2006]
- 39.3 mM for L-sorbose (at pH 6.5 and 25°C); Irpex lacteus [Ai 2014]
- 390 mM for D-melibiose (mutant enzyme H450Q, using O2 as cosubstrate, in 50 mM KH2PO4 buffer (pH 6.5), at 30°C); Trametes ochracea [Spadiut 2010a]
- 4.2 mM for D-galactose (pH 7.0, 25°C, reductive half-reaction, mutant T169G); Trametes ochracea [Wongnate 2013]
- 4.26 mM for D-galactose (E542R mutant, substrate D-galactose (O2 concentration constant), standard chromogenic ABTS assay (azino-bis-(3-ethylbenzthiazolin-6-sulfonic acid), horse-radish peroxidase, measuring absorbtion at 420 nm), pH 6.5, 30°C); Trametes ochracea [Spadiut 2009b]
- 4.5 mM for O2 (mutant enzyme T169G, using D-glucose as cosubstrate, in 50 mM sodium phosphate (pH 7.0), at 4°C); Trametes ochracea [Pitsawong 2010]
- 4.6 mM for D-glucose (mutant enzyme T169N, in 50 mM sodium phosphate (pH 7.0), at 4°C); Trametes ochracea [Pitsawong 2010]
- 4.8 mM for O2 (mutant enzyme T169N, using D-glucose as cosubstrate, in 50 mM sodium phosphate (pH 7.0), at 4°C); Trametes ochracea [Pitsawong 2010]
- 40 mM for D-xylose; Peniophora sp. [Bannwarth 2006]
- 42 mM for L-sorbose; Peniophora sp. [Bannwarth 2006]
- 45 mM for D-galactose (pH 7.0, 37°C); Tricholoma matsutake [Takakura 2003]
- 45 mM for D-glucose (pH 7.0, 25°C, reductive half-reaction, wild-type enzyme and mutant T169S); Trametes ochracea [Wongnate 2013]
- 45.8 mM for D-xylose (pH 7.0, 37°C); Tricholoma matsutake [Takakura 2003]
- 46.2 mM for D-galactose (V546C, mutant, substrate D-galactose, 2,2'-azinobis(3-ethylbenzthiazoline-6-sulfonic acid)-peroxidase assay); Trametes ochracea [Salaheddin 2009]
- 46.2 mM for D-galactose (mutant enzyme V546C, in 50 mM phosphate buffer (pH 6.5) at 60°C); Trametes ochracea [Spadiut 2010b]
- 46.2 mM for D-galactose (mutant enzyme V546C, pH and temperature not specified in the publication); Trametes ochracea [Tan 2014]
- 46.4 mM for maltose (at pH 6.5 and 25°C); Irpex lacteus [Ai 2014]
- 47 mM for D-glucose (pH 7.0, 25°C, reductive half-reaction, mutant T169N); Trametes ochracea [Wongnate 2013]
- 47 mM for L-sorbose (pH 7.3, 22°C, recombinant wild-type enzyme); Phlebiopsis gigantea [Bastian 2005]
- 5 mM for D-glucose; Peniophora sp. [Bannwarth 2006]
- 5 mM for L-sorbose (pH 7.3, 22°C, mutant enzyme E540K); Phlebiopsis gigantea [Bastian 2005]
- 5.19 mM for D-galactose (L537W/E542K mutant, substrate D-galactose (O2 concentration constant), standard chromogenic ABTS assay (azino-bis-(3-ethylbenzthiazolin-6-sulfonic acid), horse-radish peroxidase, measuring absorbtion at 420 nm), pH 6.5, 30°C); Trametes ochracea [Spadiut 2009b]
- 5.2 mM for D-galactose (pH 7.3, 22°C, mutant enzyme E540K); Phlebiopsis gigantea [Bastian 2005]
- 5.4 mM for L-sorbose (pH 7.3, 22°C, mutant enzyme E540K with a C-terminal His6-tag); Phlebiopsis gigantea [Bastian 2005]
- 5.49 mM for D-galactose (L537W/E542R mutant, substrate D-galactose (O2 concentration constant), standard chromogenic ABTS assay (azino-bis-(3-ethylbenzthiazolin-6-sulfonic acid), horse-radish peroxidase, measuring absorbtion at 420 nm), pH 6.5, 30°C); Trametes ochracea [Spadiut 2009b]
- 5.7 mM for D-glucose (V546G, mutant, substrate D-glucose, 2,2'-azinobis(3-ethylbenzthiazoline-6-sulfonic acid)-peroxidase assay); Trametes ochracea [Salaheddin 2009]
- 5.77 mM for D-galactose (L537G/E542R mutant, substrate D-galactose (O2 concentration constant), standard chromogenic ABTS assay (azino-bis-(3-ethylbenzthiazolin-6-sulfonic acid), horse-radish peroxidase, measuring absorbtion at 420 nm), pH 6.5, 30°C); Trametes ochracea [Spadiut 2009b]
- 5.9 mM for D-galactose (pH 7.0, 25°C, reductive half-reaction, mutant T169S); Trametes ochracea [Wongnate 2013]
- 5.97 mM for D-glucose (mutant enzyme H167A, pH and temperature not specified in the publication); Trametes ochracea [Tan 2014]
- 50 mM for D-galactose (mutant enzyme T169A, in 50 mM sodium phosphate (pH 7.0), at 25°C); Trametes ochracea [Pitsawong 2010]
- 50 mM for D-melibiose (mutant enzyme F454P, using O2 as cosubstrate, in 50 mM KH2PO4 buffer (pH 6.5), at 30°C); Trametes ochracea [Spadiut 2010a]
- 50 mM for L-sorbose; Phlebiopsis gigantea [Danneel 1993, Bannwarth 2006]
- 50 mM for L-sorbose (pH 7.3, 22°C, wild-type enzyme); Phlebiopsis gigantea [Bastian 2005]
- 50 mM for methyl-beta-D-glucoside (pH 7.3, 22°C, mutant enzyme K312E with a C-terminal His6-tag); Phlebiopsis gigantea [Bastian 2005]
- 50.6 mM for D-galactose (V546P, mutant, substrate D-galactose, 2,2'-azinobis(3-ethylbenzthiazoline-6-sulfonic acid)-peroxidase assay); Trametes ochracea [Salaheddin 2009]
- 51.1 mM for D-glucono-1,5-lactone (at pH 6.5 and 25°C); Irpex lacteus [Ai 2014]
- 55 mM for 2-deoxy-D-glucose (oxygen concentration 1.07 mM); Phanerodontia chrysosporium [Artolozaga 1997]
- 55.7 mM for D-allose (pH 7.3, 22°C, wild-type enzyme); Phlebiopsis gigantea [Bastian 2005]
- 56 mM for D-allose; Phlebiopsis gigantea [Bannwarth 2006]
- 6.01 mM for D-galactose (L537G/E542K mutant, substrate D-galactose (O2 concentration constant), standard chromogenic ABTS assay (azino-bis-(3-ethylbenzthiazolin-6-sulfonic acid), horse-radish peroxidase, measuring absorbtion at 420 nm), pH 6.5, 30°C); Trametes ochracea [Spadiut 2009b]
- 6.02 mM for D-maltoheptaose (100 mM ethanolamine buffer, pH 10.5); Trametes ochracea [Tasca 2007]
- 6.1 mM for D-galactose (pH 7.3, 22°C, mutant enzyme K312E with a C-terminal His6-tag); Phlebiopsis gigantea [Bastian 2005]
- 6.1 mM for D-galactose (wild type enzyme, using O2 as cosubstrate, in 50 mM KH2PO4 buffer (pH 6.5), at 30°C); Trametes ochracea [Spadiut 2010a]
- 6.14 mM for D-maltopentaose (100 mM ethanolamine buffer, pH 10.5); Trametes ochracea [Tasca 2007]
- 6.21 mM for D-xylose (100 mM ethanolamine buffer, pH 10.5); Trametes ochracea [Tasca 2007]
- 6.25 mM for D-fucose (100 mM ethanolamine buffer, pH 10.5); Trametes ochracea [Tasca 2007]
- 6.3 mM for D-galactose (pH 7.3, 22°C, mutant enzyme E540K with a C-terminal His6-tag); Phlebiopsis gigantea [Bastian 2005]
- 6.3 mM for D-xylose (at 30°C, pH 6.5); Lyophyllum shimeji [Salaheddin 2010]
- 6.3 mM for D-xylose (immobilized enzyme, pH 6.5, 25°C); Phanerodontia chrysosporium [Olsson 1991]
- 6.38 mM for D-galactose (R472G, mutant, substrate D-galactose, 2,2'-azinobis(3-ethylbenzthiazoline-6-sulfonic acid)-peroxidase assay); Trametes ochracea [Salaheddin 2009]
- 6.6 mM for D-galactose (pH 7.0, 25°C, reductive half-reaction, mutant T169N); Trametes ochracea [Wongnate 2013]
- 6.6 mM for D-xylose (pH 7.3, 22°C, mutant enzyme E540K with a C-terminal His6-tag); Phlebiopsis gigantea [Bastian 2005]
- 6.61 mM for D-maltotriose (100 mM ethanolamine buffer, pH 10.5); Trametes ochracea [Tasca 2007]
- 62 mM for gentibiose; Trametes ochracea [Leitner 2001]
- 66.9 mM for D-xylose (pH 6.5, 30°C, recombinant enzyme); Aspergillus nidulans [Pisanelli 2012]
- 68 mM for D-allose (pH 7.3, 22°C, mutant enzyme K312E with a C-terminal His6-tag); Phlebiopsis gigantea [Bastian 2005]
- 7.21 mM for D-galactose (R472L, mutant, substrate D-galactose, 2,2'-azinobis(3-ethylbenzthiazoline-6-sulfonic acid)-peroxidase assay); Trametes ochracea [Salaheddin 2009]
- 7.39 mM for D-galactose (N593R, mutant, substrate D-galactose, 2,2'-azinobis(3-ethylbenzthiazoline-6-sulfonic acid)-peroxidase assay); Trametes ochracea [Salaheddin 2009]
- 7.51 mM for D-trehalose (100 mM ethanolamine buffer, pH 10.5); Trametes ochracea [Tasca 2007]
- 7.73 mM for D-galactose (at pH 6.5 and 25°C); Irpex lacteus [Ai 2014]
- 7.8 mM for D-galactose (mutant enzyme H450G/E542K/V546C, in 50 mM phosphate buffer (pH 6.5) at 60°C); Trametes ochracea [Spadiut 2010b]
- 7.9 mM for D-xylose (pH 7.3, 22°C, mutant enzyme E540K); Phlebiopsis gigantea [Bastian 2005]
- 7.94 mM for D-galactose (wild-type, mutant, 30°C, substrate D-galactose (O2 saturated), pH 6.5, standard 2,2'-azinobis(3-ethylbenzthiazolinesulfonic acid) assay); Trametes ochracea [Spadiut 2009a]
- 72.8 mM for melibiose (at 30°C, pH 6.5); Lyophyllum shimeji [Salaheddin 2010]
- 727 mM for D-fructose (at pH 6.5 and 25°C); Irpex lacteus [Ai 2014]
- 73 mM for D-xylose (with 1,4-benzoquinone as electron acceptor, at pH 6.5 and 37°C); Pseudarthrobacter siccitolerans [Mendesa 2016]
- 750 mM for D-galactose (Q448S, mutant, substrate D-galactose, 2,2'-azinobis(3-ethylbenzthiazoline-6-sulfonic acid)-peroxidase assay); Trametes ochracea [Salaheddin 2009]
- 78.4 mM for D-xylose (pH and temperature not specified in the publication); Trametes ochracea [Decamps 2012]
- 79 mM for 2-deoxy-D-glucose (pH 7.3, 22°C, mutant enzyme E540K with a C-terminal His6-tag); Phlebiopsis gigantea [Bastian 2005]
- 8.09 mM for D-galactose (wild-type, substrate D-galactose, 2,2'-azinobis(3-ethylbenzthiazoline-6-sulfonic acid)-peroxidase assay); Trametes ochracea [Salaheddin 2009]
- 8.2 mM for D-galactose; Phlebiopsis gigantea [Bannwarth 2006]
- 8.2 mM for D-galactose (pH 7.3, 22°C, wild-type enzyme); Phlebiopsis gigantea [Bastian 2005]
- 8.79 mM for D-galactose (His-tagged recombinant wild type enzyme, in 50 mM phosphate buffer (pH 6.5) at 60°C); Trametes ochracea [Spadiut 2010b]
- 8.79 mM for D-galactose (wild type enzyme, pH and temperature not specified in the publication); Trametes ochracea [Tan 2014]
- 8.79 mM for D-galactose (wild-type, substrate D-galactose (O2 concentration constant), standard chromogenic ABTS assay (azino-bis-(3-ethylbenzthiazolin-6-sulfonic acid), horse-radish peroxidase, measuring absorbtion at 420 nm), pH 6.5, 30°C); Trametes ochracea [Spadiut 2009b]
- 9.2 mM for D-galactose; Trametes ochracea, Phlebiopsis gigantea [Leitner 2001, Bannwarth 2006]
- 9.27 mM for D-galactose (H548R, mutant, substrate D-galactose, 2,2'-azinobis(3-ethylbenzthiazoline-6-sulfonic acid)-peroxidase assay); Trametes ochracea [Salaheddin 2009]
- 9.4 mM for D-galactose (L537W mutant, substrate D-galactose (O2 concentration constant), standard chromogenic ABTS assay (azino-bis-(3-ethylbenzthiazolin-6-sulfonic acid), horse-radish peroxidase, measuring absorbtion at 420 nm), pH 6.5, 30°C); Trametes ochracea [Spadiut 2009b]
- 9.42 mM for tetrafluoro-1,4-benzoquinone (pH 6.5, 30°C, recombinant enzyme); Aspergillus nidulans [Pisanelli 2012]
- 9.47 mM for D-galactose (L537G mutant, substrate D-galactose (O2 concentration constant), standard chromogenic ABTS assay (azino-bis-(3-ethylbenzthiazolin-6-sulfonic acid), horse-radish peroxidase, measuring absorbtion at 420 nm), pH 6.5, 30°C); Trametes ochracea [Spadiut 2009b]
- 9.89 mM for D-galactose (H548I, mutant, substrate D-galactose, 2,2'-azinobis(3-ethylbenzthiazoline-6-sulfonic acid)-peroxidase assay); Trametes ochracea [Salaheddin 2009]
- 902 mM for sucrose (at pH 6.5 and 25°C); Irpex lacteus [Ai 2014]
- 940 mM for D-galactose (Q448N, mutant, substrate D-galactose, 2,2'-azinobis(3-ethylbenzthiazoline-6-sulfonic acid)-peroxidase assay); Trametes ochracea [Salaheddin 2009]
- 97 mM for L-arabinose; Trametes ochracea [Leitner 2001]
- 99.3 mM for 2-deoxy-D-glucose (pH 7.3, 22°C, mutant enzyme K312E with a C-terminal His6-tag); Phlebiopsis gigantea [Bastian 2005]

kcat:
- 0.006 s-1 for D-glucose (pH 6.0, 25°C, mutant H167A/H548R); Trametes ochracea [Wongnate 2013]
- 0.018 s-1 for D-glucose (pH 7.0, 25°C, mutant H167A/H548R); Trametes ochracea [Wongnate 2013]
- 0.02 s-1 for D-galactose (pH 6.5, 30°C, recombinant enzyme); Aspergillus oryzae [Pisanelli 2012]
- 0.057 s-1 for D-glucose (pH 8.0, 25°C, mutant H167A/H548R); Trametes ochracea [Wongnate 2013]
- 0.06 s-1 for D-glucose (mutant enzyme T169A, in 50 mM sodium phosphate (pH 7.0), at 4°C); Trametes ochracea [Pitsawong 2010]
- 0.072 s-1 for D-glucose (T169G/E542K/V546C, mutant, 30°C, substrate D-glucose (O2 saturated), pH 6.5, standard 2,2'-azinobis(3-ethylbenzthiazolinesulfonic acid) assay); Trametes ochracea [Spadiut 2009a]
- 0.119 s-1 for D-glucose (V546G/T169G, mutant, substrate D-glucose, 2,2'-azinobis(3-ethylbenzthiazoline-6-sulfonic acid)-peroxidase assay); Trametes ochracea [Salaheddin 2009]
- 0.12 s-1 for 2-methyl-1,4-benzoquinone (substrate 2-methyl-1,4-benzoquinone (constant D-glucose concentration, 20 mM), activity determined spectrophotometrically at 420 nm by measuring formation of H2O2 with a horse-radish peroxidase-coupled assay using 2,2'-azinobis(3-ethylbenzthiazolinesulfonic acid) as the chromogen, 30°C, pH 6.5); Phanerodontia chrysosporium [Pisanelli 2009]
- 0.14 s-1 for D-galactose (mutant enzyme F454A/S455A/Y456A, using O2 as cosubstrate, in 50 mM KH2PO4 buffer (pH 6.5), at 30°C); Trametes ochracea [Spadiut 2010a]
- 0.15 s-1 for 2-chloro-1,4-benzoquinone (substrate 2-chloro-1,4-benzoquinone (constant D-glucose concentration, 20 mM), activity determined spectrophotometrically at 420 nm by measuring formation of H2O2 with a horse-radish peroxidase-coupled assay using 2,2'-azinobis(3-ethylbenzthiazolinesulfonic acid) as the chromogen, 30°C, pH 6.5); Phanerodontia chrysosporium [Pisanelli 2009]
- 0.153 s-1 for D-glucose (with O2 as electron acceptor, at pH 6.5 and 37°C); Pseudarthrobacter siccitolerans [Mendesa 2016]
- 0.18 s-1 for D-glucose (mutant enzyme N593C, with O2 as electron acceptor, at pH 6.5 and 30°C); Trametes ochracea [Brugger 2014]
- 0.19 s-1 for D-melibiose (mutant enzyme F454A/S455A/Y456A, using O2 as cosubstrate, in 50 mM KH2PO4 buffer (pH 6.5), at 30°C); Trametes ochracea [Spadiut 2010a]
- 0.19 s-1 for L-arabinose (with 1,4-benzoquinone as electron acceptor, at pH 6.5 and 37°C); Pseudarthrobacter siccitolerans [Mendesa 2016]
- 0.2 s-1 for D-glucose (mutant enzyme F454A/S455A/Y456A, using O2 as cosubstrate, in 50 mM KH2PO4 buffer (pH 6.5), at 30°C); Trametes ochracea [Spadiut 2010a]
- 0.232 s-1 for D-glucose (V546P/T169G, mutant, substrate D-glucose, 2,2'-azinobis(3-ethylbenzthiazoline-6-sulfonic acid)-peroxidase assay); Trametes ochracea [Salaheddin 2009]
- 0.245 s-1 for D-galactose (V546P/T169G, mutant, substrate D-galactose, 2,2'-azinobis(3-ethylbenzthiazoline-6-sulfonic acid)-peroxidase assay); Trametes ochracea [Salaheddin 2009]
- 0.26 s-1 for D-glucose (mutant enzyme T169G, pH and temperature not specified in the publication); Trametes ochracea [Tan 2014]
- 0.262 s-1 for D-glucose (T169G, mutant, substrate D-glucose, 2,2'-azinobis(3-ethylbenzthiazoline-6-sulfonic acid)-peroxidase assay); Trametes ochracea [Salaheddin 2009]
- 0.27 s-1 for D-galactose (T169G/E542K/V546C, mutant, 30°C, substrate D-galactose (O2 saturated), pH 6.5, standard 2,2'-azinobis(3-ethylbenzthiazolinesulfonic acid) assay); Trametes ochracea [Spadiut 2009a]
- 0.27 s-1 for D-galactose (mutant enzyme T169G, pH and temperature not specified in the publication); Trametes ochracea [Tan 2014]
- 0.27 s-1 for D-xylose (pH 6.5, 30°C, recombinant enzyme); Aspergillus oryzae [Pisanelli 2012]
- 0.273 s-1 for D-galactose (T169G, mutant, substrate D-galactose, 2,2'-azinobis(3-ethylbenzthiazoline-6-sulfonic acid)-peroxidase assay); Trametes ochracea [Salaheddin 2009]
- 0.29 s-1 for D-melibiose (mutant enzyme F454P, using O2 as cosubstrate, in 50 mM KH2PO4 buffer (pH 6.5), at 30°C); Trametes ochracea [Spadiut 2010a]
- 0.3 s-1 for D-galactose (mutant enzyme F454P, using O2 as cosubstrate, in 50 mM KH2PO4 buffer (pH 6.5), at 30°C); Trametes ochracea [Spadiut 2010a]
- 0.3 s-1 for D-galactose (pH 7.0, 25°C, reductive half-reaction, wild-type enzyme); Trametes ochracea [Wongnate 2013]
- 0.3 s-1 for ferricyanide (substrate ferricyanide (constant D-glucose concentration, 20 mM), activity determined spectrophotometrically at 420 nm by measuring formation of H2O2 with a horse-radish peroxidase-coupled assay using 2,2'-azinobis(3-ethylbenzthiazolinesulfonic acid) as the chromogen, 30°C, pH 6.5); Phanerodontia chrysosporium [Pisanelli 2009]
- 0.331 s-1 for D-galactose (V546G/T169G, mutant, substrate D-galactose, 2,2'-azinobis(3-ethylbenzthiazoline-6-sulfonic acid)-peroxidase assay); Trametes ochracea [Salaheddin 2009]
- 0.35 s-1 for D-glucose (T169G/E542K/V546C, mutant, 50°C, substrate D-glucose (O2 saturated), pH 6.5, standard 2,2'-azinobis(3-ethylbenzthiazolinesulfonic acid) assay); Trametes ochracea [Spadiut 2009a]
- 0.356 s-1 for D-galactose (H548R, mutant, substrate D-galactose, 2,2'-azinobis(3-ethylbenzthiazoline-6-sulfonic acid)-peroxidase assay); Trametes ochracea [Salaheddin 2009]
- 0.38 s-1 for D-galactose (mutant enzyme T196G/V546C, pH and temperature not specified in the publication); Trametes ochracea [Tan 2014]
- 0.38 s-1 for D-glucose (mutant enzyme Q448H, with O2 as electron acceptor, at pH 6.5 and 30°C); Trametes ochracea [Brugger 2014]
- 0.38 s-1 for D-ribose (with 1,4-benzoquinone as electron acceptor, at pH 6.5 and 37°C); Pseudarthrobacter siccitolerans [Mendesa 2016]
- 0.39 s-1 for 1,4-benzoquinone (with D-glucose as cosubstrate, at pH 6.5 and 37°C); Pseudarthrobacter siccitolerans [Mendesa 2016]
- 0.4 s-1 for 2,6-dimethyl-1,4-benzoquinone (pH 6.5, 30°C, recombinant enzyme); Aspergillus nidulans [Pisanelli 2012]
- 0.43 s-1 for D-glucose (mutant enzyme T196G/V546C, pH and temperature not specified in the publication); Trametes ochracea [Tan 2014]
- 0.433 s-1 for D-galactose (Q448N, mutant, substrate D-galactose, 2,2'-azinobis(3-ethylbenzthiazoline-6-sulfonic acid)-peroxidase assay); Trametes ochracea [Salaheddin 2009]
- 0.479 s-1 for D-glucose (mutant enzyme F454A, at pH 6.5 and 30°C); Trametes ochracea [Halada 2016]
- 0.48 s-1 for D-glucose (with 1,4-benzoquinone as electron acceptor, at pH 6.5 and 37°C); Pseudarthrobacter siccitolerans [Mendesa 2016]
- 0.5 s-1 for D-galactose (pH 7.0, 25°C, reductive half-reaction, mutant T169S); Trametes ochracea [Wongnate 2013]
- 0.57 s-1 for D-galactose (with 1,4-benzoquinone as electron acceptor, at pH 6.5 and 37°C); Pseudarthrobacter siccitolerans [Mendesa 2016]
- 0.622 s-1 for D-galactose (Q448C, mutant, substrate D-galactose, 2,2'-azinobis(3-ethylbenzthiazoline-6-sulfonic acid)-peroxidase assay); Trametes ochracea [Salaheddin 2009]
- 0.63 s-1 for D-glucose (pH 9.5, 25°C, mutant H167A/H548R); Trametes ochracea [Wongnate 2013]
- 0.64 s-1 for D-galactose (mutant enzyme F454A/Y456A, using O2 as cosubstrate, in 50 mM KH2PO4 buffer (pH 6.5), at 30°C); Trametes ochracea [Spadiut 2010a]
- 0.654 s-1 for D-galactose (V546C/T169N, mutant, substrate D-galactose, 2,2'-azinobis(3-ethylbenzthiazoline-6-sulfonic acid)-peroxidase assay); Trametes ochracea [Salaheddin 2009]
- 0.7 s-1 for D-galactose (mutant enzyme T169G, in 50 mM sodium phosphate (pH 7.0), at 25°C); Trametes ochracea [Pitsawong 2010]
- 0.7 s-1 for D-glucose (pH 7.0, 25°C, reductive half-reaction, mutant T169G); Trametes ochracea [Wongnate 2013]
- 0.74 s-1 for D-galactose (T169G/E542K/V546C, mutant, 50°C, substrate D-galactose (O2 saturated), pH 6.5, standard 2,2'-azinobis(3-ethylbenzthiazolinesulfonic acid) assay); Trametes ochracea [Spadiut 2009a]
- 0.839 s-1 for melibiose (at 30°C, pH 6.5); Lyophyllum shimeji [Salaheddin 2010]
- 0.9 s-1 for D-galactose (pH 7.0, 25°C, reductive half-reaction, mutant T169N); Trametes ochracea [Wongnate 2013]
- 0.91 s-1 for D-xylose (with 1,4-benzoquinone as electron acceptor, at pH 6.5 and 37°C); Pseudarthrobacter siccitolerans [Mendesa 2016]
- 0.963 s-1 for D-glucose (V546C/T169N, mutant, substrate D-glucose, 2,2'-azinobis(3-ethylbenzthiazoline-6-sulfonic acid)-peroxidase assay); Trametes ochracea [Salaheddin 2009]
- 0.99 s-1 for D-glucose (mutant enzyme F454P, using O2 as cosubstrate, in 50 mM KH2PO4 buffer (pH 6.5), at 30°C); Trametes ochracea [Spadiut 2010a]
- 1.02 s-1 for D-galactose (at 30°C, pH 6.5); Lyophyllum shimeji [Salaheddin 2010]
- 1.1 s-1 for D-glucose (mutant enzyme L547R, with O2 as electron acceptor, at pH 6.5 and 30°C); Trametes ochracea [Brugger 2014]
- 1.2 s-1 for 1,4-benzoquinone (mutant enzyme F454A/S455A/Y456A, using D-galactose as cosubstrate, in 50 mM KH2PO4 buffer (pH 6.5), at 30°C); Trametes ochracea [Spadiut 2010a]
- 1.2 s-1 for D-galactose (mutant enzyme F454N, using O2 as cosubstrate, in 50 mM KH2PO4 buffer (pH 6.5), at 30°C); Trametes ochracea [Spadiut 2010a]
- 1.2 s-1 for D-galactose (wild type enzyme, in 50 mM sodium phosphate (pH 7.0), at 25°C); Trametes ochracea [Pitsawong 2010]
- 1.3 s-1 for D-melibiose (mutant enzyme F454A/Y456A, using O2 as cosubstrate, in 50 mM KH2PO4 buffer (pH 6.5), at 30°C); Trametes ochracea [Spadiut 2010a]
- 1.33 s-1 for 2,2'-azinobis(3-ethylbenzthiazolinesulfonic acid) cation radical (substrate 2,2'-azinobis(3-ethylbenzthiazolinesulfonic acid) cation radical (constant D-glucose concentration, 20 mM), activity determined spectrophotometrically at 420 nm by measuring formation of H2O2 with a horse-radish peroxidase-coupled assay using 2,2'-azinobis(3-ethylbenzthiazolinesulfonic acid) as the chromogen, 30°C, pH 6.5); Phanerodontia chrysosporium [Pisanelli 2009]
- 1.39 s-1 for D-xylose (pH 6.5, 30°C, recombinant enzyme); Aspergillus nidulans [Pisanelli 2012]
- 1.44 s-1 for ferricenium ion (E542K mutant, substrate ferricenium ion (D-galactose concentration constant, 100 mM), standard chromogenic ABTS assay (azino-bis-(3-ethylbenzthiazolin-6-sulfonic acid), horse-radish peroxidase, measuring absorbtion at 420 nm), pH 6.5, 30°C); Trametes ochracea [Spadiut 2009b]
- 1.48 s-1 for D-glucose (pH 6.5, 30°C, recombinant enzyme); Aspergillus oryzae [Pisanelli 2012]
- 1.5 s-1 for D-galactose (mutant enzyme Y456W, using O2 as cosubstrate, in 50 mM KH2PO4 buffer (pH 6.5), at 30°C); Trametes ochracea [Spadiut 2010a]
- 1.51 s-1 for D-glucose (Q448C, mutant, substrate D-glucose, 2,2'-azinobis(3-ethylbenzthiazoline-6-sulfonic acid)-peroxidase assay); Trametes ochracea [Salaheddin 2009]
- 1.53 s-1 for D-galactose (Q448S, mutant, substrate D-galactose, 2,2'-azinobis(3-ethylbenzthiazoline-6-sulfonic acid)-peroxidase assay); Trametes ochracea [Salaheddin 2009]
- 1.57 s-1 for D-galactose (N593R, mutant, substrate D-galactose, 2,2'-azinobis(3-ethylbenzthiazoline-6-sulfonic acid)-peroxidase assay); Trametes ochracea [Salaheddin 2009]
- 1.59 s-1 for L-sorbose (pH 6.5, 30°C, recombinant enzyme); Aspergillus oryzae [Pisanelli 2012]
- 1.6 s-1 for D-galactose (V546P, mutant, substrate D-galactose, 2,2'-azinobis(3-ethylbenzthiazoline-6-sulfonic acid)-peroxidase assay); Trametes ochracea [Salaheddin 2009]
- 1.6 s-1 for D-glucose (pH 10.25, 25°C, mutant H167A/H548R); Trametes ochracea [Wongnate 2013]
- 1.69 s-1 for D-galactose (R472L, mutant, substrate D-galactose, 2,2'-azinobis(3-ethylbenzthiazoline-6-sulfonic acid)-peroxidase assay); Trametes ochracea [Salaheddin 2009]
- 1.7 s-1 for D-galactose (wild type enzyme, using O2 as cosubstrate, in 50 mM KH2PO4 buffer (pH 6.5), at 30°C); Trametes ochracea [Spadiut 2010a]
- 1.7 s-1 for ferricenium hexafluorophosphate (pH 8.0, 30°C, recombinant enzyme); Aspergillus oryzae [Pisanelli 2012]
- 1.81 s-1 for ferricenium ion (L537G/E542R mutant, substrate ferricenium ion (D-galactose concentration constant, 100 mM), standard chromogenic ABTS assay (azino-bis-(3-ethylbenzthiazolin-6-sulfonic acid), horse-radish peroxidase, measuring absorbtion at 420 nm), pH 6.5, 30°C); Trametes ochracea [Spadiut 2009b]

References:
[Volc 1988] Volc, J.; Eriksson, K.E. Pyranose 2-oxidase from Phanerochaete chrysosporium (1988), Methods Enzymol., 161, 316-322.
[Eriksson 1986] Eriksson, K.E.; Pettersson, B.; Volc, J.; Musilik, V. Formation and partial characterization of glucose-2-oxidase, a H2O2 producing enzyme in Phanerochaete chrysosporium (1986), Appl. Microbiol. Biotechnol., 23, 257-262.
[Danneel 1993] Danneel, H.J.; Rossner, E.; Zeeck, A.; Giffhorn, F. Purification and characterization of a pyranose oxidase from the basidiomycete Peniophora gigantea and chemical analyses of its reaction products (1993), Eur. J. Biochem., 214, 795-802.
[Artolozaga 1997] Artolozaga, M.J.; Kubatova, E.; Volc, J.; Kalisz, H.M. Pyranose 2-oxidase from Phanerochaete chrysosporium - further biochemical characterization (1997), Appl. Microbiol. Biotechnol., 47, 508-514.
[Schaefer 1996] Schaefer, A.; Bieg, S.; Huwig, A.; Kohring, G.W.; Giffhorn, F. Purification by immunoaffinity chromatography, characterization, and structural analysis of a thermostable pyranose oxidase from the white rot fungus Phlebiopsis gigantea (1996), Appl. Environ. Microbiol., 62, 2586-2592.
[Leitner 2001] Leitner, C.; Volc, J.; Haltrich, D. Purification and characterization of pyranose oxidase from the white rot fungus Trametes multicolor (2001), Appl. Environ. Microbiol., 67, 3636-3644.
[Bastian 2005] Bastian, S.; Rekowski, M.J.; Witte, K.; Heckmann-Pohl, D.M.; Giffhorn, F. Engineering of pyranose 2-oxidase from Peniophora gigantea towards improved thermostability and catalytic efficiency (2005), Appl. Microbiol. Biotechnol., 67, 654-663.
[Takakura 2003] Takakura, Y.; Kuwata, S. Purification, characterization, and molecular cloning of a pyranose oxidase from the fruit body of the basidiomycete,Tricholoma matsutake (2003), Biosci. Biotechnol. Biochem., 67, 2598-2607.
[Bannwarth 2006] Bannwarth, M.; Heckmann-Pohl, D.; Bastian, S.; Giffhorn, F.; Schulz, G.E. Reaction geometry and thermostable variant of pyranose 2-oxidase from the white-rot fungus Peniophora sp (2006), Biochemistry, 45, 6587-6595.
[Tasca 2007] Tasca, F.; Timur, S.; Ludwig, R.; Haltrich, D.; Volc, J.; Antiochia, R.; Gorton, L. Amperometric biosensors for detection of sugars based on the electrical wiring of different pyranose oxidases and pyranose dehydrogenases with osmium redox polymer on graphite electrodes (2007), Electroanalysis, 19, 294-302.
[Prongjit 2009] Prongjit, M.; Sucharitakul, J.; Wongnate, T.; Haltrich, D.; Chaiyen, P. Kinetic mechanism of pyranose 2-oxidase from trametes multicolor (2009), Biochemistry, 48, 4170-4180.
[Spadiut 2009a] Spadiut, O.; Radakovits, K.; Pisanelli, I.; Salaheddin, C.; Yamabhai, M.; Tan, T.C.; Divne, C.; Haltrich, D. A thermostable triple mutant of pyranose 2-oxidase from Trametes multicolor with improved properties for biotechnological applications (2009), Biotechnol. J., 4, 525-534.
[Salaheddin 2009] Salaheddin, C.; Spadiut, O.; Ludwig, R.; Tan, T.C.; Divne, C.; Haltrich, D.; Peterbauer, C. Probing active-site residues of pyranose 2-oxidase from Trametes multicolor by semi-rational protein design (2009), Biotechnol. J., 4, 535-543.
[Spadiut 2009b] Spadiut, O.; Leitner, C.; Salaheddin, C.; Varga, B.; Vertessy, B.G.; Tan, T.C.; Divne, C.; Haltrich, D. Improving thermostability and catalytic activity of pyranose 2-oxidase from Trametes multicolor by rational and semi-rational design (2009), FEBS J., 276, 776-792.
[Spadiut 2009c] Spadiut, O.; Pisanelli, I.; Maischberger, T.; Peterbauer, C.; Gorton, L.; Chaiyen, P.; Haltrich, D. Engineering of pyranose 2-oxidase: improvement for biofuel cell and food applications through semi-rational protein design (2009), J. Biotechnol., 139, 250-257.
[Pisanelli 2009] Pisanelli, I.; Kujawa, M.; Spadiut, O.; Kittl, R.; Halada, P.; Volc, J.; Mozuch, M.D.; Kersten, P.; Haltrich, D.; Peterbauer, C. Pyranose 2-oxidase from Phanerochaete chrysosporium--expression in E. coli and biochemical characterization (2009), J. Biotechnol., 142, 97-106.
[Spadiut 2010a] Spadiut, O.; Tan, T.C.; Pisanelli, I.; Haltrich, D.; Divne, C. Importance of the gating segment in the substrate-recognition loop of pyranose 2-oxidase (2010), FEBS J., 277, 2892-2909.
[Spadiut 2010b] Spadiut, O.; Nguyen, T.T.; Haltrich, D. Thermostable variants of pyranose 2-oxidase showing altered substrate selectivity for glucose and galactose (2010), J. Agric. Food Chem., 58, 3465-3471.
[Pitsawong 2010] Pitsawong, W.; Sucharitakul, J.; Prongjit, M.; Tan, T.C.; Spadiut, O.; Haltrich, D.; Divne, C.; Chaiyen, P. A conserved active-site threonine is important for both sugar and flavin oxidations of pyranose 2-oxidase (2010), J. Biol. Chem., 285, 9697-9705.
[Salaheddin 2010] Salaheddin, C.; Takakura, Y.; Tsunashima, M.; Stranzinger, B.; Spadiut, O.; Yamabhai, M.; Peterbauer, C.K.; Haltrich, D. Characterisation of recombinant pyranose oxidase from the cultivated mycorrhizal basidiomycete Lyophyllum shimeji (hon-shimeji) (2010), Microb. Cell Fact., 9, 57.
[Pisanelli 2012] Pisanelli, I.; Wuehrer, P.; Reyes-Dominguez, Y.; Spadiut, O.; Haltrich, D.; Peterbauer, C. Heterologous expression and biochemical characterization of novel pyranose 2-oxidases from the ascomycetes Aspergillus nidulans and Aspergillus oryzae (2012), Appl. Microbiol. Biotechnol., 93, 1157-1166.
[Wongnate 2013] Wongnate, T.; Chaiyen, P. The substrate oxidation mechanism of pyranose 2-oxidase and other related enzymes in the glucose-methanol-choline superfamily (2013), FEBS J., 280, 3009-3027.
[Decamps 2012] Decamps, K.; Joye, I.; Haltrich, D.; Nicolas, J.; Courtin, C.; Delcour, J. Biochemical characteristics of Trametes multicolor pyranose oxidase and Aspergillus niger glucose oxidase and implications for their functionality in wheat flour dough (2012), Food Chem., 131, 1485-1492.
[Halada 2016] Halada, P.; Brugger, D.; Volc, J.; Peterbauer, C.K.; Leitner, C.; Haltrich, D. Oxidation of Phe454 in the gating segment inactivates Trametes multicolor pyranose oxidase during substrate turnover (2016), PLoS ONE, 11, e0148108.
[Brugger 2014] Brugger, D.; Krondorfer, I.; Shelswell, C.; Huber-Dittes, B.; Haltrich, D.; Peterbauer, C.K. Engineering pyranose 2-oxidase for modified oxygen reactivity (2014), PLoS ONE, 9, e109242.
[Tan 2014] Tan, T.C.; Spadiut, O.; Gandini, R.; Haltrich, D.; Divne, C. Structural basis for binding of fluorinated glucose and galactose to Trametes multicolor pyranose 2-oxidase variants with improved galactose conversion (2014), PLoS ONE, 9, e86736.
[Ai 2014] Ai, M.; Wang, F.; Zhang, Y.; Huang, F. Purification of pyranose oxidase from the white rot fungus Irpex lacteus and its cooperation with laccase in lignin degradation (2014), Process Biochem., 49, 2191-2198.
[Mendesa 2016] Mendesa, S.; Banhaa, C.; Madeiraa, J.; Santosa, M.; Mirandaa, V.; Manzanerab, M.; Venturaa, M.R.; van Berkel,W.J.H.; Martinsa, L.O. Characterization of a bacterial pyranose 2-oxidase from Arthrobactersiccitolerans (2016), J. Mol. Catal. B, 133, s34-S43.
[Olsson 1991] Olsson, L.; Mandenius, C.F.; Kubatova, E.; Volc, J. Immobilization of pyranose oxidase (Phanerochaete chrysosporium) characterization of the enzymic properties (1991), Enzyme Microb. Technol., 13, 755-759 .